Curated chemical-gene interactions, Comparative Toxicogenomics Database
Organism: Homo sapiens

The compound results in decreased expression of mRNA:
- CXCR4, HK2 (PMID 26384349)

The compound results in decreased expression of protein:
- CXCR4, HK2 (PMID 26384349)

Effects on cell and tissue processes:
- [the compound results in decreased plasma membrane lactate transport] which results in increased cell death, in Cell Line, Tumor (PMID 26384349)
- [the compound results in increased intracellular pH reduction] which results in increased cell death, in Cell Line, Tumor (PMID 26384349)
- Metformin promotes the reaction [[the compound results in increased intracellular pH reduction] which results in increased cell death], in Cell Line, Tumor (PMID 26384349)
- [the compound results in decreased plasma membrane lactate transport] which results in increased intracellular pH reduction, in Cell Line, Tumor (PMID 26384349)
- the compound results in increased negative regulation of cell migration, in Pancreas, Cell Line, Tumor (PMID 26765963)
- the compound results in decreased plasma membrane lactate transport, in Pancreas, Cell Line, Tumor (PMID 26765963)
- the compound results in decreased plasma membrane lactate transport, in Cell Line, Tumor (PMID 26384349)
- the compound inhibits the reaction [CXCL12 protein results in increased positive regulation of cell migration], in Cell Line, Tumor (PMID 26384349)

Compound: alpha-cyano-4-hydroxycinnamate (MeSH C007175)
